33 reactions in ModelSEED biochemistry, ordered through shared intermediates.

1. rxn00459 | 2-phospho-D-glycerate hydro-lyase (phosphoenolpyruvate-forming) | 2-Phospho-D-glycerate <=> H2O + Phosphoenolpyruvate | EC 4.2.1.11; dG'0 -0.8 +/- 0.3 kcal/mol (openTECR)
2. rxn00148 | ATP:pyruvate 2-O-phosphotransferase | ATP + Pyruvate <=> ADP + Phosphoenolpyruvate + H+ | EC 2.7.1.40; dG'0 4.7 +/- 1.1 kcal/mol (openTECR)
3. rxn00869 | butanal:NAD+ oxidoreductase (CoA-acylating) | NAD + CoA + Butanal <=> NADH + H+ + Butyryl-CoA | EC 1.2.1.10, 1.2.1.57, 1.2.1.87; dG'0 0.0 +/- 0.8 kcal/mol (eQuilibrator)
4. rxn00870 | butanal:NADP+ oxidoreductase (CoA-acylating) | NADP + CoA + Butanal <=> NADPH + H+ + Butyryl-CoA | EC 1.2.1.57; dG'0 -0.0 +/- 0.8 kcal/mol (eQuilibrator)
5. rxn01106 | 2-Phospho-D-glycerate 2,3-phosphomutase | 2-Phospho-D-glycerate <=> 3-Phosphoglycerate | EC 5.4.2.1, 5.4.2.11, 5.4.2.12; dG'0 -1.4 +/- 0.2 kcal/mol (openTECR)
6. rxn01100 | ATP:3-phospho-D-glycerate 1-phosphotransferase | ATP + 3-Phosphoglycerate <=> ADP + 1,3-Bisphospho-D-glycerate | EC 2.7.2.3; dG'0 4.9 +/- 0.3 kcal/mol (openTECR)
7. rxn00782 | D-glyceraldehyde-3-phosphate:NADP+ oxidoreductase (phosphorylating) | NADP + Phosphate + Glyceraldehyde3-phosphate <=> NADPH + H+ + 1,3-Bisphospho-D-glycerate | EC 1.2.1.13, 1.2.1.59; dG'0 0.3 +/- 1.5 kcal/mol (dGPredictor)
8. rxn01334 | Sedoheptulose 1,7-bisphosphate D-glyceraldehyde-3-phosphate-lyase | Sedoheptulose 1,7-bisphosphate <=> Glycerone-phosphate + D-Erythrose4-phosphate | EC 4.1.2.-, 4.1.2.13; dG'0 4.1 +/- 0.7 kcal/mol (eQuilibrator)
9. rxn15116 | beta-D-fructose-1,6-bisphosphate D-glyceraldehyde-3-phosphate-lyase (glycerone-phosphate-forming) | beta-D-Fructose 1,6-bisphosphate <=> Glycerone-phosphate + Glyceraldehyde3-phosphate | EC 4.1.2.13; dG'0 5.6 +/- 0.5 kcal/mol (openTECR)
10. rxn00747 | D-glyceraldehyde-3-phosphate aldose-ketose-isomerase | Glyceraldehyde3-phosphate <=> Glycerone-phosphate | EC 5.3.1.1; dG'0 -1.9 +/- 0.1 kcal/mol (openTECR)
11. rxn01345 | Sedoheptulose 1,7-bisphosphate 1-phosphohydrolase | H2O + Sedoheptulose 1,7-bisphosphate => Phosphate + Sedoheptulose7-phosphate | EC 3.1.3.11, 3.1.3.37; dG'0 -4.2 +/- 0.8 kcal/mol (eQuilibrator)
12. rxn01200 | Sedoheptulose-7-phosphate:D-glyceraldehyde-3-phosphate glycolaldehyde transferase | Glyceraldehyde3-phosphate + Sedoheptulose7-phosphate <=> ribose-5-phosphate + D-Xylulose5-phosphate | EC 2.2.1.1; dG'0 0.3 +/- 0.3 kcal/mol (openTECR)
13. rxn00777 | D-ribose-5-phosphate aldose-ketose-isomerase | ribose-5-phosphate <=> D-Ribulose5-phosphate | EC 5.3.1.6; dG'0 0.7 +/- 0.3 kcal/mol (openTECR)
14. rxn01111 | ATP:D-ribulose-5-phosphate 1-phosphotransferase | ATP + D-Ribulose5-phosphate <=> ADP + H+ + D-Ribulose 1,5-bisphosphate | EC 2.7.1.19; dG'0 -3.1 +/- 1.5 kcal/mol (dGPredictor)
15. rxn00018 | 3-phospho-D-glycerate carboxy-lyase (dimerizing; D-ribulose-1,5-bisphosphate-forming) | H2O + CO2 + D-Ribulose 1,5-bisphosphate <=> 2 H+ + 2 3-Phosphoglycerate | EC 4.1.1.39
16. rxn01451 | (S)-3-Hydroxybutanoyl-CoA:NAD+ oxidoreductase | NAD + (S)-3-Hydroxybutyryl-CoA <=> NADH + H+ + Acetoacetyl-CoA | EC 1.1.1.211, 1.1.1.35; dG'0 2.1 +/- 1.7 kcal/mol (openTECR)
17. rxn00178 | Acetyl-CoA:acetyl-CoA C-acetyltransferase | 2 Acetyl-CoA <=> CoA + Acetoacetyl-CoA | EC 2.3.1.9; dG'0 5.7 +/- 0.6 kcal/mol (openTECR)
18. rxn02167 | (S)-3-Hydroxybutanoyl-CoA hydro-lyase | (S)-3-Hydroxybutyryl-CoA <=> H2O + Crotonyl-CoA | EC 4.2.1.-, 4.2.1.17, 4.2.1.55; dG'0 0.8 +/- 0.3 kcal/mol (openTECR)
19. rxn00868 | Butanoyl-CoA:(acceptor) 2,3-oxidoreductase | NADH + H+ + Crotonyl-CoA => NAD + Butyryl-CoA | EC 1.3.1.44, 1.3.8.1; dG'0 -13.7 +/- 0.7 kcal/mol (eQuilibrator)
20. rxn02527 | R03544 | NADH + H+ + Butanal <=> NAD + n-Butanol | EC 1.1.1.-; dG'0 -3.7 +/- 0.0 kcal/mol (openTECR)
21. rxn15494 | beta-D-Fructose 1,6-bisphosphate 1-phosphohydrolase | H2O + beta-D-Fructose 1,6-bisphosphate <=> Phosphate + beta-D-Fructose 6-phosphate | EC 3.1.3.11; dG'0 -2.7 +/- 1.1 kcal/mol (openTECR)
22. rxn15271 | beta-D-Fructose 6-phosphate:D-glyceraldehyde-3-phosphate glycolaldehyde transferase | Glyceraldehyde3-phosphate + beta-D-Fructose 6-phosphate <=> D-Xylulose5-phosphate + D-Erythrose4-phosphate | EC 2.2.1.1; dG'0 1.8 +/- 0.4 kcal/mol (openTECR)
23. rxn01116 | D-Ribulose-5-phosphate 3-epimerase | D-Ribulose5-phosphate <=> D-Xylulose5-phosphate | EC 5.1.3.1; dG'0 -0.2 +/- 0.3 kcal/mol (openTECR)
24. rxn17196 | TPNH-ferredoxin reductase | NADP + H+ + 2 Reduced-ferredoxins <=> NADPH + 2 Oxidized-ferredoxins | EC 1.18.1.2
25. rxn19244 | butanal:NAD(P)+ oxidoreductase (CoA-acylating) | CoA + Butanal + NAD-P-OR-NOP <=> H+ + Butyryl-CoA + NADH-P-OR-NOP | EC 1.2.1.57
26. rxn42904 | unnamed reaction | Oxidized-Plastocyanins [inside] + Reduced-ferredoxins [outside] <=> hn [inside] + Oxidized-ferredoxins [outside] + Plastocyanin-Reduced [inside] | EC 1.97.1.12
27. rxn20632 | H2O:plastoquinone reductase (light-dependent) | 2 H2O + 2 Plastoquinone A + 4 hn <=> O2 + 2 Plastoquinol-9 | EC 1.10.3.9
28. rxn20595 | plastoquinol-plastocyanin reductase | Plastoquinol-9 + 2 Oxidized-Plastocyanins <=> 2 H+ + Plastoquinone A + 2 Plastocyanin-Reduced | EC 1.10.9.1, 1.10.99.1
29. rxn43338 | unnamed reaction | CoA => 2 Acetyl-CoA
30. rxn00154 | pyruvate:NAD+ 2-oxidoreductase (CoA-acetylating) | NAD + CoA + Pyruvate <=> NADH + CO2 + Acetyl-CoA | EC 1.2.1.-, 1.2.1.M10, 1.2.4.1, 1.8.1.4, 2.3.1.12
31. rxn47178 | unnamed reaction | ADP + H+ => ATP + Pyruvate | dG'0 -293.0 +/- 1.5 kcal/mol (dGPredictor)
32. rxn46370 | unnamed reaction | O2 [inside] + 4 H+ [inside] + 2 Plastoquinol-9 [inside] <=> 2 H2O [inside] + 4 H+ [outside] + 2 Plastoquinone A [inside] + hn [inside] | EC 1.10.3.9
33. rxn47815 | unnamed reaction | 2 H+ [outside] + Plastoquinol-9 [inside] + 2 Oxidized-Plastocyanins [inside] <=> 4 H+ [inside] + Plastoquinone A [inside] + 2 Plastocyanin-Reduced [inside] | EC 7.1.1.f

The MetaCyc pathway above is 1-butanol autotrophic biosynthesis (engineered).
Classes: Fermentation to Alcohols; ; Generation of Precursor Metabolite and Energy
Contains: Calvin-Benson-Bassham cycle; oxygenic photosynthesis; pentose phosphate pathway (partial); photosynthesis light reactions; pyruvate fermentation to butanol II (engineered)